A compound

[Properties]
- Formula: C11H18N2O5R2

[Reactions]
- S-Adenosyl-L-methionine + N-Methylornithine lipid <=> S-Adenosyl-L-homocysteine + this compound (R11799, EC 2.1.1.344)
- S-Adenosyl-L-methionine + this compound <=> S-Adenosyl-L-homocysteine + N,N,N-Trimethylornithine lipid (R11800, EC 2.1.1.344)

This compound is N,N-Dimethylornithine lipid.
KEGG compound C21674

[Comment]
- Generic compound in reaction hierarchy

[Cross-references]
- PubChem: 350078251
